PTP1B in IFN-Gamma-induced neuroinflammation and 6-OHDA-induced neuronal death
Therapeutic Role of Protein Tyrosine Phosphatase 1B in Parkinson's Disease via Antineuroinflammation and Neuroprotection In Vitro and In Vivo. Chien-Wei Feng, et al. Parkinsons Dis. 2020;2020:8814236. PMC7787797, F8

Schematic diagram of PTP1B in IFN-γ-induced neuroinflammation and 6-OHDA-induced neuronal death. IFN-γ could increase PTP1B expression and further modulate downstream cascade, including the upregulation of proinflammatory cytokines, such as iNOS, COX-2, and NF-κB. Treatment of 6-OHDA could also affect PTP1B and its downstream neuroprotection-related pathway, including the downregulation of p-CREB, GRP-78, and BDNF and upregulation of p-eIF2. Our study revealed that the PTP1B inhibition by suramin could reverse IFN-γ-induced upregulation of iNOS and COX-2 protein expression. Moreover, suramin could modulate M2 type microglia-related protein and increase arginase-1 and Ym-1 protein expression. PTP1B inhibition also reversed the 6-OHDA-induced downregulation of p-CREB and BDNF protein expression. In the anti-ER stress section, suramin further enhanced 6-OHDA-induced upregulation of p-eIF2 expression and reversed 6-OHDA-induced downregulation of GRP-78 expression. The effect of suramin significantly protected dopamine neurons against damage.

Candidate Homo sapiens genes, from OCR of the figure and alias matching: ELF2, ELF1, EIF1, BDNF
